Reaction catalysed:
- 2-dehydro-3-deoxy-D-gluconate + ATP = 2-dehydro-3-deoxy-6-phospho-D-gluconate + ADP + H(+)
- 2-dehydro-3-deoxy-D-galactonate + ATP = 2-dehydro-3-deoxy-6-phospho-D-galactonate + ADP + H(+)
Rhea reactions: 2-dehydro-3-deoxy-D-gluconate + ATP = 2-dehydro-3-deoxy-6-phospho-D-gluconate + ADP + H(+) (RHEA:14797); 2-dehydro-3-deoxy-D-galactonate + ATP = 2-dehydro-3-deoxy-6-phospho-D-galactonate + ADP + H(+) (RHEA:16525)
Pathways recorded on its proteins:
- Carbohydrate acid metabolism; 2-dehydro-3-deoxy-D-gluconate degradation; D-glyceraldehyde 3-phosphate and pyruvate from 2-dehydro-3-deoxy-D-gluconate (2)

Swiss-Prot proteins (2 in 2 organisms):
- Haloferax volcanii (strain ATCC 29605 / DSM 3757 / JCM 8879 / NBRC 14742 / NCIMB 2012 / VKM B-1768 / DS2) (Halobacterium volcanii): kdgK1 (D4GSE6)
- Saccharolobus solfataricus (strain ATCC 35092 / DSM 1617 / JCM 11322 / P2) (Sulfolobus solfataricus): kdgK (Q97U29)

This is EC 2.7.1.178, 2-dehydro-3-deoxyglucono/galactono-kinase.
Other names: 2-keto-3-deoxy-D-gluconate kinase; KDG kinase
Class: Transferases (EC 2.-.-.-) > Transferring phosphorus-containing groups (EC 2.7.-.-) > Phosphotransferases with an alcohol group as acceptor (EC 2.7.1.-)
Comments:
- The enzyme from the archaeon Sulfolobus solfataricus is involved in glucose and galactose catabolism via the branched variant of the Entner-Doudoroff pathway.
- It phosphorylates 2-dehydro-3-deoxy-D-gluconate and 2-dehydro-3-deoxy-D-galactonate with similar catalytic efficiency. cf. EC 2.7.1.45 and EC 2.7.1.58.
